p34(SEI-1)-CDK4-CyclinD2 complex
Homo sapiens, CORUM

p34(SEI1) binds to the CDK4-CyclinD2 complex.

Functions: DNA replication; intracellular signal transduction
Purification: pull down
Reference: PMID 15065884

Subunits (3):
- CCND2 (cyclin D2): G1/S-specific cyclin-D2
- SERTAD1 (SERTA domain containing 1): SERTA domain-containing protein 1
- CDK4 (cyclin dependent kinase 4): Cyclin-dependent kinase 4
